Pathway: glycogen biosynthesis
Organism: Thermotoga petrophila (strain ATCC BAA-488 / DSM 13995 / JCM 10881 / RKU-1)

Class: Glycan biosynthesis

Member: Glycogen synthase, gene glgA (Tpet_0032), UniProt A5IIN8, EC 2.4.1.21
  [(1->4)-alpha-D-glucosyl](n) + ADP-alpha-D-glucose = [(1->4)-alpha-D-glucosyl](n+1) + ADP + H(+) [RHEA:18189]
  Function: Synthesizes alpha-1,4-glucan chains using ADP-glucose.
  Evidence for the pathway: by sequence model
Member: Glucose-1-phosphate adenylyltransferase, gene glgC (Tpet_0684), UniProt A5IKI1, EC 2.7.7.27
  alpha-D-glucose 1-phosphate + ATP + H(+) = ADP-alpha-D-glucose + diphosphate [RHEA:12120]
  Function: Involved in the biosynthesis of ADP-glucose, a building block required for the elongation reactions to produce glycogen. Catalyzes the reaction between ATP and alpha-D-glucose 1-phosphate (G1P) to produce pyrophosphate and ADP-Glc.
  Evidence for the pathway: by sequence model
